3-Phenylpropionate: biotransformation pathway (enviPath, EAWAG-BBD)

3-Phenylpropionate is widely available in the natural environment. It is produced from putrefaction of proteins in soil or breakdown of several constituents of plants, such as lignin, various oils and resins. In industry, 3-Phenylpropioate is produced from a mild hydrogenation of 3-Phenylpropenoate. The degradation of 3-phenylpropionate by microbes is important not only in the natural environment, but also in wine making, aging, and storage industries. This pathway is based on [http://www.ncbi.nlm.nih.gov/pubmed/9603882|Diaz et al., 1998].

Transformation steps:
1. 3-Phenylpropionate (C1=CC=C(C=C1)CCC(=O)[O-]) => cis-3-(3-Carboxyethyl)-3,5-cyclohexadiene-1,2-diol (C1=C[C@H]([C@H](C(=C1)CCC(=O)[O-])O)O)
2. cis-3-(3-Carboxyethyl)-3,5-cyclohexadiene-1,2-diol (C1=C[C@H]([C@H](C(=C1)CCC(=O)[O-])O)O) => 3-(2,3-Dihydroxyphenyl)propionate (C1=CC(=C(C(=C1)CCC(=O)[O-])O)O); rule bt0255-2690.4 SMIRKS [#6:9]:[#6:10]@-[C:6]([H])([#8:2][H:11])[C:5]([H])(@-[#6:7]:[#6:8])[#8:1][H:12]>>[H:12][#8:1]-[#6:5](-[#6:7]:[#6:8])=[#6:6](-[#8:2][H:11])-[#6:10]:[#6:9]
3. 3-(2,3-Dihydroxyphenyl)propionate (C1=CC(=C(C(=C1)CCC(=O)[O-])O)O) => 2-Hydroxy-6-keto-nona-2,4-dienedioate (C(=C/C(=O)CCC(=O)[O-])/C=C(\C(=O)[O-])/O)
4. 2-Hydroxy-6-keto-nona-2,4-dienedioate (C(=C/C(=O)CCC(=O)[O-])/C=C(\C(=O)[O-])/O) => cis-2-Hydroxypenta-2,4-dienoate (C=C/C=C(\C(=O)[O-])/O)